Pathway figure: Deciphering the streamlined genome of Streptomyces xiamenensis 318 as the producer of the anti-fibrotic drug candidate xiamenmycin
Paper: Deciphering the streamlined genome of Streptomyces xiamenensis 318 as the producer of the anti-fibrotic drug candidate xiamenmycin. Min-Juan XU, et al. Sci Rep. 2016;6:18977. PMC4705527, F5
Automatic matches of the figure's words to Homo sapiens gene names (unchecked): KLHL27, CIT, MAL

Caption: Four steps are involved in the biosynthesis of xiamenmycin (bottom of the panel), and the direct precursors, which are biosynthesized from shikimate biosynthesis (orange box), the non-mevalonate pathway (red box) and threonine biosynthesis (blue box), are mapped. The central carbon metabolism for S. xiamenensis 318 is illustrated in the schematic diagram by arrows and includes glycolysis/gluconeogenesis, the citric acid cycle (purple box), the pentose phosphate pathway (yellow box), the glyoxylate shunt (purple box), ubiquinone biosynthesis (green box), amino acid (i.e., glycine, serine, threonine, methionine, aspartate, alanine) metabolism (blue box), purine (GTP) synthesis (light purple box) and one carbon pool (pink box). The other multiple reactions involved in the synthesis of pyrimidine, fatty acid, histidine, tyrosine and tryptophan biosynthesis, leucine, isoleucine, valine, and arginine synthesis, and the synthesis of amino sugars are summarized as one step, which is marked by hollow arrows. The details of the reactions and metabolites are presented in .
